Pathway: coenzyme A biosynthesis
Organism: Mycoplasmopsis pulmonis (strain UAB CTIP) (Mycoplasma pulmonis)

Class: Cofactor biosynthesis

Sub-pathway: CoA from (R)-pantothenate
Step 4 of 5: Phosphopantetheine adenylyltransferase, gene coaD (MYPU_0970), UniProt Q98RB3, EC 2.7.7.3
  (R)-4'-phosphopantetheine + ATP + H(+) = 3'-dephospho-CoA + diphosphate [RHEA:19801]
  Cofactors: Mg(2+)
  Location: Cytoplasm
  Evidence for the pathway: by sequence model
